Kinetic measurements of one enzymatic reaction
Homo sapiens: enzyme, SLC7A5 (Q01650), SLC3A2 (P08195). Source: Transport of a neurotoxicant by molecular mimicry: the methylmercury-L-cysteine complex is a substrate for human L-type large neutral amino acid transporter (LAT) 1 and LAT2 (PMID 12117417).
  - forward direction; rate law Michaelis-Menten; recombinant; pH 7.5, 25 °C; Km(Methylmercury-L-cysteine) 9.8e-05 ± 8e-06 M, concentration(Methylmercury-L-cysteine) 1e-05 to 0.0004 M
Homo sapiens: enzyme, SLC7A8 (Q9UHI5), SLC3A2 (P08195). Source: Transport of a neurotoxicant by molecular mimicry: the methylmercury-L-cysteine complex is a substrate for human L-type large neutral amino acid transporter (LAT) 1 and LAT2 (PMID 12117417).
  - forward direction; rate law Michaelis-Menten; recombinant; pH 7.5, 25 °C; concentration(Methylmercury-L-cysteine) 1e-05 to 0.0004 M, Km(Methylmercury-L-cysteine) 6.4e-05 ± 8e-06 M

Reaction: Methylmercury-L-cysteine <-> Methylmercury-L-cysteine (SABIO-RK)